Reaction: NADH (MNXM10) + 2 Ferricytochrome b5 (MNXM726598) = 2 Ferrocytochrome b5 (MNXM726616) + NAD(+) (MNXM8)
Not balanced or not checked.

The same reaction in each source database:
- KEGG: NADH + 2 Ferricytochrome b5 <=> NAD+ + 2 Ferrocytochrome b5 + H+

Names: NADH:ferricytochrome-b5 oxidoreductase; cytochrome-b5 reductase
EC numbers: 1.6.2.2 (cytochrome-b5 reductase)
Source identifiers: KEGG R00100
MetaNetX MNXR146847
